Pathway figure: Review of the Relationship between the Immune Response, Inflammation, Oxidative Stress, and the Pathogenesis of Sickle Cell Anaemia
Paper: A Review of the Relationship between the Immune Response, Inflammation, Oxidative Stress, and the Pathogenesis of Sickle Cell Anaemia. Florence Ifechukwude Aboderin, et al. Biomedicines. 2023 Sep;11(9):2413. PMC10525295, F1
Candidate Homo sapiens genes, from OCR of the figure and alias matching: SCD, FH, C3

Caption: Complement activation pathway and haemolysis in SCD patients [].
